Organism: Homo sapiens
Category: Metabolite Pathway / Metabolic

Steps:
1. Ethanolamine + Adenosine triphosphate => Adenosine diphosphate + Hydrogen Ion + O-Phosphoethanolamine; catalyst: Choline kinase alpha (CHKA); EC 2.7.1.82
2. Cytidine triphosphate + O-Phosphoethanolamine => CDP-Ethanolamine + Pyrophosphate; catalyst: Ethanolamine-phosphate cytidylyltransferase (PCYT2); EC 2.7.7.14
3. CDP-Ethanolamine + DG(13D5/9M5/0:0) => Cytidine monophosphate + PE(13D5/9M5); catalyst: Choline/ethanolaminephosphotransferase 1 (CEPT1)
4. PC(13D5/9M5) + L-Serine => Choline + PS(13D5/9M5); catalyst: Phosphatidylserine synthase 1 (PTDSS1); EC 2.7.8.-
5. PS(13D5/9M5) => Carbon dioxide + PE(13D5/9M5); catalyst: Phosphatidylserine decarboxylase proenzyme (PISD)

Linked pathways:
Phosphatidylcholine Biosynthesis via PC(13D5/9M5)

Proteins:
Phosphatidylserine synthase 1 (PTDSS1, P48651); Phosphatidylserine decarboxylase proenzyme (PISD, Q9UG56); Ethanolamine-phosphate cytidylyltransferase (PCYT2, Q99447); Choline/ethanolaminephosphotransferase 1 (CEPT1, Q9Y6K0); Choline kinase alpha (CHKA, P35790)

Metabolites:
Adenosine diphosphate; Adenosine triphosphate; CDP-Ethanolamine; Carbon dioxide; Choline; Cytidine monophosphate; Cytidine triphosphate; DG(13D5/9M5/0:0); Ethanolamine; Hydrogen Ion; L-Serine; O-Phosphoethanolamine; PC(13D5/9M5); PE(13D5/9M5); PS(13D5/9M5); Pyrophosphate

Description:
Phosphatidylethanolamines (PE) are a class of phospholipids that incorporate a phosphoric acid headgroup into a diacylglycerol backbone. They are the second most abundant phospholipid in eukaryotic cell membranes, and contrary to phosphatidylcholine, it is concentrated with phosphatidylserine in the cell membrane's inner leaflet. In Homo sapiens, there exist two phosphatidylethanolamine biosynthesis pathways. In the visualization, all enzymes that are dark green in colour are membrane-localized. The first pathway synthesizes phosphatidylethanolamine from ethanolamine via the Kennedy pathway. First, the cytosol-localized enzyme choline/ethanolamine kinase catalyzes the conversion of choline into phosphocholine. Second, choline-phosphate cytidylyltransferase, localized to the endoplasmic reticulum membrane, catalyzes the conversion of phosphocholine to CDP-choline. Last, choline/ethanolaminephosphotransferase catalyzes phosphatidylcholine biosynthesis from CDP-choline. It requires either magnesium or manganese ions as cofactors. Phosphatidylethanolamine is also synthesized from phosphatidylserine at the mitochondrial inner membrane by phosphatidylserine decarboxylase. Phosphatidylserine, itself, is synthesized using a base-exchange reaction with phosphatidylcholine. This reaction is catalyzed by phosphatidylserine synthase which is located in the endoplasmic reticulum membrane.

References:
PMID 22791820, PMID 10893425, PMID 19915674, PMID 1618328, PMID 16554811, PMID 15489334, PMID 9083101, PMID 14702039

Pathway: Phosphatidylethanolamine Biosynthesis PE(13D5/9M5) (SMP0030348, PW031230)